A compound

[Reactions]
- NADPH + 2 Ferricytochrome <=> NADP+ + 2 this compound + H+ (R00106, EC 1.6.2.4)
- 2 this compound + Nitrate <=> 2 Ferricytochrome + Nitrite + H2O (R03071, EC 1.9.6.1)
- Nicotinate + H2O + 2 Ferricytochrome <=> 6-Hydroxynicotinate + 2 this compound + 2 H+ (R09473, EC 1.17.2.1)

Name of this compound: Ferrocytochrome
KEGG compound C00924

[Cross-references]
- PubChem: 4178
